Organism: Arabidopsis thaliana
Source: PlantGSEA

Genes (132):
ABCB4 ACC2 ADS1 AGL19 AGP5 AIG1 ANNAT2 AO1 AOX1D AT1G02360 AT1G08050 AT1G14120 AT1G17960 AT1G22900 AT1G23100 AT1G24090 AT1G26410 AT1G26420 AT1G30160 AT1G33790 AT1G35710 AT1G51890 AT1G52100 AT1G54010 AT1G55210
AT1G57630 AT1G65500 AT1G65690 AT1G74440 AT2G04050 AT2G04070 AT2G15760 AT2G17740 AT2G18600 AT2G18690 AT2G19970 AT2G20720 AT2G21640 AT2G26440 AT2G32020 AT2G35480 AT2G36930 AT2G38250 AT2G41730 AT3G03270 AT3G05410 AT3G13950 AT3G16660 AT3G20370 AT3G25640
AT3G28500 AT3G47540 AT3G49320 AT3G50900 AT4G01700 AT4G12500 AT4G18250 AT4G34360 AT4G39830 AT5G10760 AT5G23820 AT5G23850 AT5G25260 AT5G26270 AT5G26280 AT5G38900 AT5G42830 AT5G45490 AT5G48470 AT5G54100 AT5G64110 AT5G67340 c-NAD-MDH2 CCR2 CEP1
CHI CKX4 CKX5 CLE12 COX15 CRF6 CRK36 CRK5 CRK7 DI21 DXPS1 EMB2729 ERF11 EXT4 FER2 FRK1 GSTF5 GSTL1 GSTU10 GSTU9 GulLO2 IDA JAL22 JAL31 JAL33
JAL34 LAC7 LHT7 LigB LOX1 MC2 MES5 MVP1 NAC13 NAI2 NDB4 NET4B NFXL1 NSP3 ORP4C PDE337 petL PNP-A PR1 PYK10 RABA1e RLK1 RLP34 SOT12 TIM17-1
TRX5 UGT73D1 UTR1 VSR6 WRKY38 XTH10 ZCF37

Up-regulated by pnp1-1 -P vs WT -P in one week (Table S4 PubmedID:19710229)

Gene set: MARCHIVE_1W_PNP-P-WT-P_UP
A prominent enzyme in organellar RNA metabolism is the exoribonuclease polynucleotide phosphorylase (PNPase), whose reversible activity is governed by the nucleotide diphosphate-inorganic phosphate ratio. In Chlamydomonas reinhardtii, PNPase regulates chloroplast transcript accumulation in response to phosphorus (P) starvation, and PNPase expression is repressed by the response regulator PSR1 (for PHOSPHORUS STARVatION RESPONSE1) under these conditions. Here, we investigated the role of PNPase in the Arabidopsis (Arabidopsis thaliana) P deprivation response by comparing wild-type and pnp mutant plants with respect to their morphology, metabolite profiles, and transcriptomes. We found that P-deprived pnp mutants develop aborted clusters of lateral roots, which are characterized by decreased auxin responsiveness and cell division, and exhibit cell death at the root tips. Electron microscopy revealed that the collapse of root organelles is enhanced in the pnp mutant under P deprivation and occurred with low frequency under P-replete conditions. Global analyses of metabolites and transcripts were carried out to understand the molecular bases of these altered P deprivation responses. We found that the pnp mutant expresses some elements of the deprivation response even when grown on a full nutrient medium, including altered transcript accumulation, although its total and inorganic P contents are not reduced. The pnp mutation also confers P status-independent responses, including but not limited to stress responses. Taken together, our Data support the hypothesis that the activity of the chloroplast PNPase is involved in plant acclimation to P availability and that it may help maintain an appropriate balance of P metabolites even under normal growth conditions
Authors: Liming Lai and Xijin Ge
Collection: Literature
